MNXR171961: reaction in the MetaNetX namespace

Reaction: 1-octadecanoyl-2-(15-hydroxy-(5Z,8Z,11Z,13E)-eicosatetraenoyl)-sn-glycero-3-phosphoethanolamine (MNXM1094903) + H2O (WATER) = H(+) (MNXM1) + 1-octadecanoyl-sn-glycero-3-phosphoethanolamine (MNXM722840) + 15-hydroxy-(5Z,8Z,11Z,13E)-eicosatetraenoate (MNXM734313)
Mass and charge balanced.

The same reaction in each source database:
- Rhea 63256: 1-octadecanoyl-2-(15-hydroxy-(5Z,8Z,11Z,13E)-eicosatetraenoyl)-sn-glycero-3-phosphoethanolamine + H2O = 1-octadecanoyl-sn-glycero-3-phosphoethanolamine + 15-hydroxy-(5Z,8Z,11Z,13E)-eicosatetraenoate + H(+)
